Target: ARL3
Organism: Homo sapiens
Identifier: P36405
Protein name: ADP-ribosylation factor-like protein 3

Regulation collected from pathway and interaction resources:
1. AR (Androgen receptor) regulates transcription of ARL3 [HTRIdb; PMID 20610535]
2. Binding partners, no direction known: ARL2BP [HINT, HPRD, HuRI, IntAct, Lit-BM-17; PMID 11303027, 33961781, 32296183, 27173435]; LRIF1 [HPRD, SPIKE; PMID 16169070]; PDE6D [HINT, HPRD, HuRI, IntAct, Lit-BM-17, SPIKE; PMID 10518933, 11980706, 30257685, 33961781, 35271311, 16169070, 18588884, 32296183]; RP2 [BioGRID, HINT, HPRD, Lit-BM-17; PMID 11847227, 16472755, 18588884]; TLE1 [HPRD, SPIKE; PMID 16169070]; TP53 [HPRD, SPIKE; PMID 16169070, 16713569]; UBR1 [HPRD, SPIKE; PMID 16169070]; UNC119 [HINT, HPRD, HuRI, IntAct, Lit-BM-17, SPIKE; PMID 11303027, 18588884, 16169070, 32296183, 26186194, 27173435]

Intercellular roles and location: intracellular